CCR9: innate immunity interactions
Curated in InnateDB. Organism: Homo sapiens.

GATA3 interacts with CCR9 (physical association; CCR9 dna). chromatin immunoprecipitation assay, T-helper 1 cell, peripheral blood, PMID 23232398
TBX21 interacts with CCR9 (physical association; CCR9 dna). chromatin immunoprecipitation assay, T-helper 1 cell, peripheral blood, PMID 23232398